Tetralogy of Fallot
KEGG disease H00549
Category: Congenital malformation

The four classic features of tetralogy of Fallot (TOF) are ventricular septal defect, pulmonary stenosis, right ventricular hypertrophy, and overriding aorta. These cardiac abnormalities are resulted from altered neural crest migration during embryogenesis.

## Genes
* NKX2-5 (NK2 homeobox 5)
* JAG1 (jagged canonical Notch ligand 1)
* ZFPM2 (zinc finger protein, FOG family member 2)
* GATA4 (GATA binding protein 4)
* GATA6 (GATA binding protein 6)
* TBX1 (T-box transcription factor 1)
* GDF1 (growth differentiation factor 1)

## Pathways
* Notch signaling pathway (hsa04330)

## Networks
* NOTCH signaling (nt06511)

## Drugs
* Alprostadil

## Classification
* Human diseases in ICD-11 classification > 20 Developmental anomalies > Structural developmental anomalies primarily affecting one body system > Structural developmental anomalies of the circulatory system > Structural developmental anomaly of heart or great vessels > LA88  Congenital anomaly of a ventricle or the ventricular septum
* Pathway-based classification of diseases > Signal transduction > nt06511  NOTCH signaling

## Cross-references
* ICD-11: LA88.2
* MeSH: D013771
* OMIM: 187500

## References
* Jenkins KJ et al. Noninherited risk factors and congenital cardiovascular defects: current knowledge: a scientific statement from the American Heart Association Council on Cardiovascular Disease in the Young: endorsed by the American Academy of Pediatrics. Circulation 115:2995-3014 (2007) PMID:17519397 [env_factor]
* Di Felice V and Zummo G. Tetralogy of fallot as a model to study cardiac progenitor cell migration and differentiation during heart development. Trends Cardiovasc Med 19:130-5 (2009) doi:10.1016/j.tcm.2009.07.004
* Benson DW et al. Mutations in the cardiac transcription factor NKX2.5 affect diverse cardiac developmental pathways. J Clin Invest 104:1567-73 (1999) PMID:10587520 [NKX2-5]
* Eldadah ZA et al. Familial Tetralogy of Fallot caused by mutation in the jagged1 gene. Hum Mol Genet 10:163-9 (2001) PMID:11152664 [JAG1]
* Pizzuti A et al. Mutations of ZFPM2/FOG2 gene in sporadic cases of tetralogy of Fallot. Hum Mutat 22:372-7 (2003) PMID:14517948 [ZFPM2]
* Tomita-Mitchell A et al. GATA4 sequence variants in patients with congenital heart disease. J Med Genet 44:779-83 (2007) PMID:18055909 [GATA4]
* Lin X et al. A novel GATA6 mutation in patients with tetralogy of Fallot or atrial septal defect. J Hum Genet 55:662-7 (2010) PMID:20631719 [GATA6]
* Rauch R et al. Comprehensive genotype-phenotype analysis in 230 patients with tetralogy of Fallot. J Med Genet 47:321-31 (2010) PMID:19948535 [TBX1]
* Karkera JD et al. Loss-of-function mutations in growth differentiation factor-1 (GDF1) are associated with congenital heart defects in humans. Am J Hum Genet 81:987-94 (2007) PMID:17924340 [GDF1]
